# basic salivary proline-rich protein 1/2
KEGG ortholog K13911
Symbol: PRB1_2

## Pathways
  Salivary secretion (map04970)

## Genes in model organisms
  Homo sapiens (human): PRB1, PRB2
  Mus musculus (house mouse): Prb1a
  Rattus norvegicus (rat): Prpmp5

## References
  Maeda N et al. Differential RNA splicing and post-translational cleavages in the human salivary proline-rich protein gene system. J Biol Chem 260:11123-30 (1985) PMID:2993301
  Bennick A. Structural and genetic aspects of proline-rich proteins. J Dent Res 66:457-61 (1987) PMID:3305627
